A lipid-related gene of Macaca mulatta (LIPID MAPS Proteome Database).

KEGG pathways: Glycosaminoglycan biosynthesis - keratan sulfate; Glycosphingolipid biosynthesis - ganglio series; Glycosphingolipid biosynthesis - globo series; Metabolic pathways; Mucin type O-Glycan biosynthesis
GO function: beta-galactoside (CMP) alpha-2,3-sialyltransferase activity (IEA)
GO process: protein glycosylation (IEA)
GO component: integral component of Golgi membrane (IEA)
Domains: Glycosyl transferase, family 29; Sialyltransferase

This is ST3GAL2, ST3 beta-galactoside alpha-2,3-sialyltransferase 2 (Macaca mulatta).